Organism: Homo sapiens

Regulation collected from pathway and interaction resources:
- Signalling regulators without a cited paper, each inhibits [this gene product]: PGRMC1 [Wang]
- RARA (Retinoic acid receptor alpha) induces transcription of [this gene product] [DoRothEA-A, HTRI, HTRIdb, TRRUST, DoRothEA confidence A; PMID 17538076, 18270252]
- RXRA (Retinoic acid receptor RXR-alpha) induces transcription of [this gene product] [DoRothEA-A, HTRI, HTRIdb, TRRUST, DoRothEA confidence A; PMID 17538076, 18270252]
- SP1 (Transcription factor Sp1) activates (majority of sources) or inhibits [this gene product] [DoRothEA-A, ExTRI, HTRI, HTRIdb, NTNU.Curated, TRRUST, DoRothEA confidence A; PMID 16807381, 18270252]
- SP3 (Transcription factor Sp3) induces transcription of [this gene product] [DoRothEA-A, ExTRI, HTRI, HTRIdb, TRRUST, DoRothEA confidence A; PMID 16807381, 18270252]
- AR (Androgen receptor) regulates transcription of [this gene product] [HTRIdb; PMID 20610535]
- CTNNB1 (Catenin beta-1) induces transcription of [this gene product] [TFactS; PMID 12782598]
- SP2 (Transcription factor Sp2) represses transcription of [this gene product] [TRRUST, DoRothEA confidence D; PMID 18270252]

Intercellular roles and location: intracellular, receptor, transmembrane, transmembrane predicted

Target: HSD17B2
Identifier: P37059
Protein name: 17-beta-hydroxysteroid dehydrogenase type 2